(3S)-3-Hydroxycyclocitral
KEGG compound C19731
Also called: 3beta-Hydroxy-beta-cyclocitral; (4R)-4-Hydroxy-2,6,6-trimethylcyclohex-1-en-1-carboxaldehyde

Properties:
  Formula: C10H16O2
  Exact mass: 168.1150
  Mol weight: 168.23

Reactions:
  Zeaxanthin + 2 Oxygen <=> Crocetin dialdehyde + 2 (3S)-3-Hydroxycyclocitral (R09603, EC 1.13.11.84)
  Zeaxanthin + Oxygen <=> beta-Citraurin + (3S)-3-Hydroxycyclocitral (R10843, EC 1.13.11.84)
  beta-Citraurin + Oxygen <=> Crocetin dialdehyde + (3S)-3-Hydroxycyclocitral (R10844, EC 1.13.11.84)
  (3S)-3-Hydroxycyclocitral <=> Picrocrocin (R12136)

Pathways:
  Biosynthesis of various plant secondary metabolites (map00999)

Cross-references:
  PubChem: 135626198
